EC 1.1.1.261: sn-glycerol-1-phosphate dehydrogenase (BRENDA)
Synonyms: EgsA, Enantiomeric glycerophosphate synthase, G-1-P dehydrogenase, G-1-P-dehydrogenase, G1PDH, Gro1PDH, NAD(P)H-dependent G1P dehydrogenase, sn-glycerol-1-phosphate dehydrogenase, ST0344 protein, Zn2+-dependent sn-glycerol-1-phosphate dehydrogenase
BRENDA pathways: CDP-diacylglycerol biosynthesis; lipid metabolism
KEGG pathways: Biosynthesis of secondary metabolites; Glycerophospholipid metabolism
MetaCyc pathways: 1,3-propanediol biosynthesis (engineered); C20,20 CDP-archaeol biosynthesis; C25,25 CDP-archaeol biosynthesis; CDP-diacylglycerol biosynthesis I; CDP-diacylglycerol biosynthesis II; CDP-diacylglycerol biosynthesis III; glucosylglycerol biosynthesis; glycerol-3-phosphate shuttle; phosphatidate biosynthesis (yeast)

Nishihara, M.; Koga, Y. Enzymatic determination of sn-glycerol-1-phosphate (2000), J. UOEH, 22, 13-18.
Organisms: Methanothermobacter thermautotrophicus
Natural substrates and products: sn-glycerol-1-phosphate + NAD+ <=> dihydroxyacetone phosphate + NADH (method specific to glycerol-1-phosphate)
Cofactors: NAD+
Source tissue: cell culture
Cloning: expression in Escherichia coli
Application: analysis (structural and metabolic studies of bacterial and eucaryal phopholipids)

Nishihara, M.; Yamazaki, T.; Oshima, T.; Koga, Y. sn-Glycerol-1-phosphate-forming activities in archaea: Separation of archaeal phospholipid biosynthesis and glycerol catabolism by glycerophosphate enantiomers (1999), J. Bacteriol., 181, 1330-1333.
Organisms: Halobacterium salinarum, Methanothermobacter thermautotrophicus DELTAH, Pyrococcus sp., Pyrococcus sp. KS8-1, Thermoplasma sp., Thermoplasma sp. HO-62, Methanosarcina barkeri, Methanosarcina barkeri DSM 800, Methanothermobacter thermautotrophicus, Pyrococcus furiosus, Pyrococcus furiosus JCM 8422
Protein: DSM800 [Methanosarcina barkeri, Methanosarcina barkeri DSM 800]; highest activity of 6 strains tested [Methanothermobacter thermautotrophicus]; JCM8422 [Pyrococcus furiosus, Pyrococcus furiosus JCM 8422]
Natural substrates and products: dihydroxyacetone phosphate + NAD(P)H => sn-glycerol-1-phosphate + NAD(P)+ [Methanosarcina barkeri, Pyrococcus furiosus, Halobacterium salinarum, Thermoplasma sp., Thermoplasma sp. HO-62, Methanosarcina barkeri DSM 800, Pyrococcus furiosus JCM 8422]; dihydroxyacetone phosphate + NAD(P)H <=> sn-glycerol-1-phosphate + NAD(P)+ [Pyrococcus sp., Methanothermobacter thermautotrophicus, Methanothermobacter thermautotrophicus DELTAH, Pyrococcus sp. KS8-1]
Substrates and products: dihydroxyacetone phosphate + NAD(P)H => sn-glycerol-1-phosphate + NAD(P)+ (method specific to glycerol-1-phosphate) [Methanosarcina barkeri, Pyrococcus furiosus, Halobacterium salinarum, Thermoplasma sp., Thermoplasma sp. HO-62, Methanosarcina barkeri DSM 800, Pyrococcus furiosus JCM 8422]; dihydroxyacetone phosphate + NAD(P)H <=> sn-glycerol-1-phosphate + NAD(P)+ (method specific to glycerol-1-phosphate) [Pyrococcus sp., Methanothermobacter thermautotrophicus, Methanothermobacter thermautotrophicus DELTAH, Pyrococcus sp. KS8-1]; dihydroxyacetone phosphate + NAD(P)H <=> sn-glycerol-1-phosphate + NAD(P)+ (significant lower reverse reaction) [Pyrococcus sp., Pyrococcus sp. KS8-1]; dihydroxyacetone phosphate + NAD(P)H <=> sn-glycerol-1-phosphate + NAD(P)+ (reverse reaction 1/16 of the forward reaction) [Methanothermobacter thermautotrophicus, Methanothermobacter thermautotrophicus DELTAH]
Cofactors: NAD+ [Methanosarcina barkeri, Pyrococcus sp., Methanothermobacter thermautotrophicus, Pyrococcus furiosus, Thermoplasma sp.]; NADP+ [Methanothermobacter thermautotrophicus]; NADP+ (not active with NAD+) [Halobacterium salinarum]
Source tissue: cell culture [Methanosarcina barkeri, Pyrococcus sp., Methanothermobacter thermautotrophicus, Pyrococcus furiosus, Halobacterium salinarum, Thermoplasma sp.]

Koga, Y.; Kyuragi, T.; Nishihara, M.; Sone, N. Did archaeal and bacterial cells arise independently from noncellular precursors? A hypothesis stating that the advent of membrane phospholipid with enantiomeric glycerophosphate backbones caused the separation of the two lines descent (1998), J. Mol. Evol., 46, 54-63.
Organisms: Methanothermobacter thermautotrophicus, Methanothermobacter thermautotrophicus DELTAH
Natural substrates and products: dihydroxyacetone phosphate + NAD(P)H <=> sn-glycerol-1-phosphate + NAD(P)+ (formation of glycerol-1-phosphate is the natural direction of the reaction) [Methanothermobacter thermautotrophicus, Methanothermobacter thermautotrophicus DELTAH]; sn-glycerol-1-phosphate + NAD+ <=> dihydroxyacetone phosphate + NADH [Methanothermobacter thermautotrophicus, Methanothermobacter thermautotrophicus DELTAH]
Substrates and products: dihydroxyacetonephosphate + NAD(P)H -> glycerol-1-phosphate + NAD(P)+ [Methanothermobacter thermautotrophicus, Methanothermobacter thermautotrophicus DELTAH]
Cofactors: NAD+ [Methanothermobacter thermautotrophicus]
KM: 2.17 mM for dihydroxyacetone phosphate (in the presence of NADH) [Methanothermobacter thermautotrophicus]; 16.3 mM for glycerol-1-phosphate (in the presence of NADH) [Methanothermobacter thermautotrophicus]
Source tissue: cell culture [Methanothermobacter thermautotrophicus]
Subunits: octamer (8 * 38000, SDS-PAGE) [Methanothermobacter thermautotrophicus]
Molecular weight: 38000 Da (8 * 38000, SDS-PAGE) [Methanothermobacter thermautotrophicus]; 302000 Da (gel filtration) [Methanothermobacter thermautotrophicus]
Purification: to homogeneity, 7step chromatography [Methanothermobacter thermautotrophicus]

Koga, Y.; Kyuragi, T.; Nishihara, M.; Sone, N. Erratum: Did archaeal and bacterial cells arise independently from noncellular precursors? A hypothesis stating that the advent of membrane phospholipid with enantiomeric glycerophosphate backbones caused the separation of the two lines descent (1998), J. Mol. Evol., 47, 631.
Organisms: Methanothermobacter thermautotrophicus
Natural substrates and products: dihydroxyacetone phosphate + NAD(P)H <=> sn-glycerol-1-phosphate + NAD(P)+; sn-glycerol-1-phosphate + NAD+ <=> dihydroxyacetone phosphate + NADH
Source tissue: cell culture

Nishihara, M.; Koga, Y. Purification and properties of sn-glycerol-1-phosphate dehydrogenase from Methanobacterium thermoautotrophicum: Characterization of the biosynthetic enzyme for the enantiomeric glycerophhosphate backbone of ether polar lipids of Archaea (1997), J. Biochem., 122, 572-576.
Organisms: Methanothermobacter thermautotrophicus
Natural substrates and products: dihydroxyacetone phosphate + NAD(P)H <=> sn-glycerol-1-phosphate + NAD(P)+ (formation of glycerol-1-phosphate is the natural direction of the reaction); sn-glycerol-1-phosphate + NAD+ <=> dihydroxyacetone phosphate + NADH
Substrates and products: dihydroxyacetonephosphate + NAD(P)H -> glycerol-1-phosphate + NAD(P)+
Cofactors: NAD+; NADP+
Metals and ions: K+ (maximum activity at 60-80 mM); Na+ (maximum activity 20-25 mM)
Inhibitors (-): Co2+ (slight inhibition at 1 mM); Cu2+ (slight inhibition at 1 mM); DTT (45% inhibition at 1 mM); Ni2+ (slight inhibition at 1 mM)
KM: 0.025 mM for NADPH (dihydroxyacetone phosphate reduction); 0.127 mM for NAD+ (glycerol-1-phosphate oxidation); 0.129 mM for NADH (dihydroxyacetone phosphate reduction); 0.27 mM for NADP+ (glycerol-1-phosphate oxidation); 0.58 mM for dihydroxyacetone phosphate (in the presence of NADPH); 2.17 mM for dihydroxyacetone phosphate; 4.8 mM for glycerol-1-phosphate (in the presence of NADPH); 16.3 mM for glycerol-1-phosphate
Specific activity: 314 µmol/min/mg
Source tissue: cell culture
Subunits: octamer (8 * 38000, SDS-PAGE)
Molecular weight: 38000 Da (8 * 38000, SDS-PAGE); 302000 Da (gel filtration)
pH optimum: 6.6-7.4
Temperature optimum: 75 °C
pH stability: 6.6 (decrease of activity below); 7.4 (decrease of activity above)
Thermal stability: 51 °C (temperature-induced conformational change)
Purification: to homogeneity, 7step chromatography

Nishihara, M.; Koga, Y. sn-Glycerol-1-phosphate dehydrogenase in Methanobacterium thermoautotrophicum: Key enzyme in biosynthesis of the enantiomeric glycerophosphate backbone of ether phospholipids of archaebacteria (1995), J. Biochem., 117, 933-935.
Organisms: Methanothermobacter thermautotrophicus
Natural substrates and products: dihydroxyacetone phosphate + NAD(P)H <=> sn-glycerol-1-phosphate + NAD(P)+ (key enzyme in the biosynthesis of the enantiomeric glycerophosphate backbone of ether phospholipids of archaebacteria)
Cofactors: NADP+ (65% of the activity using NAD+)
Specific activity: 0.08 µmol/min/mg
Source tissue: cell culture
Temperature optimum: 51 °C
Purification: partial

Koga, Y.; Sone, N.; Noguchi, S.; Morii, H. Transfer of Pro-R hydrogen from NADH to dihydroxyacetonephosphate by sn-glycerol-1-phosphate dehydrogenase from the archaeon Methanothermobacter thermautotrophicus (2003), Biosci. Biotechnol. Biochem., 67, 1605-1608.
Organisms: Methanothermobacter thermautotrophicus
Protein: thermophilic archeon
Natural substrates and products: dihydroxyacetone phosphate + NAD(P)H <=> sn-glycerol-1-phosphate + NAD(P)+ (involved in the biosynthesis of archeal lipids)
Substrates and products: dihydroxyacetone phosphate + NAD(P)H <=> sn-glycerol-1-phosphate + NAD(P)+
Cofactors: NADH; NADPH
Metals and ions: Zn2+ (required for activity, 0.33 mol/mol enzyme monomer)
Cloning: expressed in Escherichia coli
Purification: recombinant protein

Han, J.S.; Kosugi, Y.; Ishida, H.; Ishikawa, K. Kinetic study of sn-glycerol-1-phosphate dehydrogenase from the aerobic hyperthermophilic archaeon, Aeropyrum pernix K1 (2002), Eur. J. Biochem., 269, 969-976.
Organisms: Aeropyrum pernix
Protein: hyperthermophilic archeon
Reaction and mechanism: sn-glycerol 1-phosphate + NAD(P)+ = glycerone phosphate + NAD(P)H + H+ (ordered bi-bi mechanism)
Natural substrates and products: dihydroxyacetone phosphate + NAD(P)H <=> sn-glycerol-1-phosphate + NAD(P)+ (key enzyme in the formation of archeal enantiomeric polar lipid structures)
Substrates and products: dihydroxyacetone phosphate + NAD(P)H <=> sn-glycerol-1-phosphate + NAD(P)+ (reverse reaction only with NAD+ as cofactor); no activity with glycerol-2-phosphate, glycerol-3-phosphate, glyceraldehyde phosphate, glycerol, and dihydroxyacetone; sn-glycerol-1-phosphate + NAD+ <=> dihydroxyacetone phosphate + NADH (no reaction with NADP+)
Cofactors: NAD+; NADH; NADP+ (no activity with sn-glycerol-1-phosphate as substrate); NADPH
Inhibitors (-): K+ (slight inhibition at 70 mM); Na+ (slight inhibition at 70 mM); NAD(P)+ (competitive with NAD(P)H and noncompetitive with dihydroxyacetone phosphate); sn-glycerol-1-phosphate (noncompetitive with dihydroxyacetone phosphate and NAD(P)H)
KM: 0.032 mM for NADH (pH 7.0, 65°C); 0.044 mM for NADPH (pH 7.0, 65°C); 0.29 mM for dihydroxyacetone phosphate (in the presence of 0.32 mM NADPH, pH 7.0, 65°C); 0.46 mM for dihydroxyacetone phosphate (in the presence of 0.32 mM NADH, pH 7.0, 65°C); 1.57 mM for NAD+ (pH 7.0, 65°C); 8.92 mM for sn-glycerol-1-phosphate (pH 7.0, 65°C)
kcat: 0.044 s-1 for NADPH (pH 7.0, 65°C); 0.09 s-1 for NAD+ (pH 7.0, 65°C); 0.09 s-1 for sn-glycerol-1-phosphate (pH 7.0, 65°C); 0.75 s-1 for dihydroxyacetone phosphate (in the presence of 0.32 mM NADPH, pH 7.0, 65°C); 2.4 s-1 for NADH (pH 7.0, 65°C); 2.6 s-1 for dihydroxyacetone phosphate (in the presence of 0.32 mM NADH, pH 7.0, 65°C)
Specific activity: 3.22 µmol/min/mg (purified enzyme, pH 7.0, 65°C)
Subunits: dimer (2 * 38000, SDS-PAGE)
Molecular weight: 38000 Da (2 * 38000, SDS-PAGE); 72400 Da (gel filtration)
pH optimum: 7
Temperature optimum: 94-96 °C
Temperature range: 55-96 °C
Thermal stability: 90 °C (half-life: 2 h); 95 °C (half-life: 0.5 h); 96 °C (unstable above 96°C)
Cloning: expressed in Escherichia coli BL21(DE3)
Purification: recombinant protein

Daiyasu, H.; Hiroike, T.; Koga, Y.; Toh, H. Analysis of membrane stereochemistry with homology modeling of sn-glycerol-1-phosphate dehydrogenase (2002), Protein Eng., 15, 987-995.
Organisms: Methanothermobacter thermautotrophicus
Protein: thermophilic archeon
Natural substrates and products: dihydroxyacetone phosphate + NAD(P)H <=> sn-glycerol-1-phosphate + NAD(P)+
Cofactors: NADH; NADPH
Metals and ions: Zn2+ (required for activity)

Han, J.S.; Ishikawa, K. Active site of Zn(2+)-dependent sn-glycerol-1-phosphate dehydrogenase from Aeropyrum pernix K1 (2005), Archaea, 1, 311-317.
Organisms: Aeropyrum pernix
Substrates and products: dihydroxyacetone phosphate + NAD(P)H <=> sn-glycerol-1-phosphate + NAD(P)+; sn-glycerol-1-phosphate + NAD+ -> dihydroxyacetone phosphate + NADH
Cofactors: NAD(P)H
Metals and ions: Zn2+ (the specific activity abruptly increases until 0.5 mM ZnCl2 is added, and it is suppressed in the wild type when the ZnCl2 concentration exceeds 1.0 mM)
KM: 0.036 mM for NADH (mutant enzyme H287A); 0.039 mM for NADPH (mutant enzyme D144A); 0.0477 mM for NADH (wild type enzyme); 0.05 mM for dihydroxyacetone phosphate (wild type enzyme, with NADPH as coenzyme); 0.086 mM for NADPH (wild type enzyme); 0.165 mM for NADPH (mutant enzyme D144N); 0.177 mM for dihydroxyacetone phosphate (wild type enzyme, with NADH as coenzyme); 0.213 mM for NADH (mutant enzyme D144A); 0.218 mM for dihydroxyacetone phosphate (mutant enzyme D144A, with NADPH as coenzyme); 0.259 mM for dihydroxyacetone phosphate (mutant enzyme H287A, with NADH as coenzyme); 0.296 mM for NADH (mutant enzyme D191N); 0.321 mM for NADH (mutant enzyme H271A); 0.36 mM for dihydroxyacetone phosphate (mutant enzyme D144N, with NADPH as coenzyme); 0.415 mM for NADH (mutant enzyme D144N); 0.633 mM for dihydroxyacetone phosphate (mutant enzyme D191N, with NADH as coenzyme); 1.09 mM for dihydroxyacetone phosphate (mutant enzyme H271A, with NADH as coenzyme); 1.12 mM for dihydroxyacetone phosphate (mutant enzyme D144A, with NADH as coenzyme); 1.12 mM for dihydroxyacetone phosphate (mutant enzyme D144N, with NADH as coenzyme)
kcat: 0.493 s-1 for dihydroxyacetone phosphate (mutant enzyme H271A); 1.1 s-1 for dihydroxyacetone phosphate (mutant enzyme D144A); 2.945 s-1 for dihydroxyacetone phosphate (mutant enzyme H287A); 3-6 s-1 for dihydroxyacetone phosphate (mutant enzyme H287A); 3.27 s-1 for dihydroxyacetone phosphate (mutant enzyme D191N); 3.3 s-1 for dihydroxyacetone phosphate (wild type enzyme); 4.998 s-1 for dihydroxyacetone phosphate (wild type enzyme); 8 s-1 for dihydroxyacetone phosphate (mutant enzyme D144N); 18.77 s-1 for dihydroxyacetone phosphate (mutant enzyme D144A); 60.47 s-1 for dihydroxyacetone phosphate (mutant enzyme D144N)
Variants: D144A (lower activity compared to the wild type enzyme); D144N (lower activity compared to the wild type enzyme); D191N (lower activity compared to the wild type enzyme); D191N/H271A (lower activity compared to the wild type enzyme); H271A (lower activity compared to the wild type enzyme); H287A (lower activity compared to the wild type enzyme)
Subunits: monomer
Temperature optimum: 96 °C
Storage: 4°C, 50 mM Tris-HCl buffer (pH 8.0) containing ZnCl2, 1 h, no loss of activity
Names used: Gro1PDH; Zn2+-dependent sn-glycerol-1-phosphate dehydrogenase

Koga, Y.; Ohga, M.; Tsujimura, M.; Morii, H.; Kawarabayasi, Y. Identification of sn-glycerol-1-phosphate dehydrogenase activity from genomic information on a hyperthermophilic archaeon, Sulfolobus tokodaii strain 7 (2006), Biosci. Biotechnol. Biochem., 70, 282-285.
Organisms: Sulfurisphaera tokodaii
Substrates and products: dihydroxyacetone phosphate + NAD(P)H <=> sn-glycerol-1-phosphate + NAD(P)+
Cofactors: NAD(P)H
KM: 0.067 mM for NADPH (at 65°C, pH 6.5, in 50 mM MOPS buffer); 0.47 mM for dihydroxyacetone phosphate (at 65°C, pH 6.5, in 50 mM MOPS buffer)
Molecular weight: 35000 Da (SDS-PAGE)
pH optimum: 6.2 (in MES buffer or MOPS buffer)
pH range: 5.6-7.7
Temperature optimum: 80 °C
Temperature range: 37-85 °C (at temperatures higher than 85°C no activity of the enzyme can be detected due to precipitation)
pH stability: 6.8 (at pH 6.8 86-91% of activity is detected)
Cloning: expressed in Escherichia coli
Names used: G-1-P-dehydrogenase; sn-glycerol-1-phosphate dehydrogenase; ST0344 protein

Koga, Y.; Morii, H. Biosynthesis of ether-type polar lipids in archaea and evolutionary considerations (2007), Microbiol. Mol. Biol. Rev., 71, 97-120.
Organisms: Aeropyrum pernix, Halobacterium salinarum, Methanosarcina barkeri, Methanothermobacter thermautotrophicus, Pyrococcus furiosus, Pyrococcus sp., Pyrococcus sp. KS8-1, Sulfurisphaera tokodaii, Thermoplasma acidophilum, Thermoplasma acidophilum HO-62
Reaction and mechanism: sn-glycerol 1-phosphate + NAD(P)+ = glycerone phosphate + NAD(P)H + H+ (reaction mechanism with transfer of pro-R hydrogen of NAD(P)H and a chiral product) [Methanosarcina barkeri, Pyrococcus sp., Methanothermobacter thermautotrophicus, Pyrococcus furiosus, Halobacterium salinarum, Thermoplasma acidophilum, Aeropyrum pernix, Sulfurisphaera tokodaii]
Natural substrates and products: dihydroxyacetonephosphate + NAD(P)H <=> glycerol 1-phosphate + NAD(P)+ (metabolic pathway possibilities, overview) [Sulfurisphaera tokodaii]; dihydroxyacetonephosphate + NAD(P)H <=> glycerol 1-phosphate + NAD(P)+ (the enzyme is involved in formation of the enantiomeric glycerophosphate backbone structure of archaeal phospholipids, metabolic pathway possibilities, overview) [Methanosarcina barkeri, Pyrococcus sp., Pyrococcus furiosus, Halobacterium salinarum, Thermoplasma acidophilum, Aeropyrum pernix, Pyrococcus sp. KS8-1, Thermoplasma acidophilum HO-62]; dihydroxyacetonephosphate + NAD(P)H <=> glycerol-1-phosphate + NAD(P)+ (the enzyme is involved in formation of the enantiomeric glycerophosphate backbone structure of archaeal phospholipids, metabolic pathway possibilities, overview) [Methanothermobacter thermautotrophicus]
Substrates and products: dihydroxyacetonephosphate + NAD(P)H <=> glycerol 1-phosphate + NAD(P)+ (active site structure and molecular mechanism, overview) [Methanosarcina barkeri, Pyrococcus sp., Pyrococcus furiosus, Halobacterium salinarum, Thermoplasma acidophilum, Sulfurisphaera tokodaii, Pyrococcus sp. KS8-1, Thermoplasma acidophilum HO-62]; dihydroxyacetonephosphate + NAD(P)H <=> glycerol 1-phosphate + NAD(P)+ (active site structure and molecular mechanism, the reduction reaction is preferred, overview) [Aeropyrum pernix]; dihydroxyacetonephosphate + NAD(P)H <=> glycerol-1-phosphate + NAD(P)+ (active site structure and molecular mechanism, overview) [Methanothermobacter thermautotrophicus]
Cofactors: NADH (preferred cofactor) [Methanosarcina barkeri, Pyrococcus sp., Methanothermobacter thermautotrophicus, Pyrococcus furiosus, Halobacterium salinarum, Thermoplasma acidophilum, Aeropyrum pernix, Sulfurisphaera tokodaii]; NADPH (less active than NADH) [Methanosarcina barkeri, Pyrococcus sp., Methanothermobacter thermautotrophicus, Pyrococcus furiosus, Halobacterium salinarum, Thermoplasma acidophilum, Aeropyrum pernix, Sulfurisphaera tokodaii]
Metals and ions: Zn2+ (required) [Methanosarcina barkeri, Pyrococcus sp., Methanothermobacter thermautotrophicus, Pyrococcus furiosus, Halobacterium salinarum, Thermoplasma acidophilum, Aeropyrum pernix, Sulfurisphaera tokodaii]
KM: kinetic analysis [Aeropyrum pernix]
Cloning: phylogenetic analysis [Methanosarcina barkeri, Pyrococcus sp., Methanothermobacter thermautotrophicus, Pyrococcus furiosus, Halobacterium salinarum, Thermoplasma acidophilum, Aeropyrum pernix, Sulfurisphaera tokodaii]
Names used: G-1-P dehydrogenase [Methanosarcina barkeri, Pyrococcus sp., Methanothermobacter thermautotrophicus, Pyrococcus furiosus, Halobacterium salinarum, Thermoplasma acidophilum, Aeropyrum pernix, Sulfurisphaera tokodaii]

Yokobori, S.I.; Nakajima, Y.; Akanuma, S.; Yamagishi, A. Birth of archaeal cells: molecular phylogenetic analyses of G1P dehydrogenase, G3P dehydrogenases, and glycerol kinase suggest derived features of archaeal membranes having G1P polar lipids (2016), Archaea, 2016, 1802675.
Organisms: Commonote archaea
Function: physiological function (reconstruction of molecular phylogenetic trees of glycerol-1-phosphate dehydrogenase, glycerol-3-phosphate dehydrogenase and glycerol kinase. The archaeal common ancestor probably possessed a glycerol-3-phosphate-lipid membrane synthesized enzymatically, after which the archaeal lineage acquired glycerol-1-phosphate dehydrogenase followed by the replacement of a glycerol-3-phosphate-lipid membrane with a glycerol-1-phosphate-lipid membrane)

Carbone, V.; Schofield, L.R.; Zhang, Y.; Sang, C.; Dey, D.; Hannus, I.M.; Martin, W.F.; Sutherland-Smith, A.J.; Ronimus, R.S. Structure and evolution of the archaeal lipid synthesis enzyme sn-glycerol-1-phosphate dehydrogenase (2015), J. Biol. Chem., 290, 21690-21704.
Organisms: Methanocaldococcus jannaschii, Methanocaldococcus jannaschii DSM 2661
Protein: egsA (Q58122) [Methanocaldococcus jannaschii, Methanocaldococcus jannaschii DSM 2661]
Substrates and products: dihydroxyacetone phosphate + NADH + H+ <=> sn-glycerol 1-phosphate + NAD+ [Methanocaldococcus jannaschii, Methanocaldococcus jannaschii DSM 2661]; dihydroxyacetone phosphate + NADH + H+ -> sn-glycerol-1-phosphate + NAD+ [Methanocaldococcus jannaschii, Methanocaldococcus jannaschii DSM 2661]; dihydroxyacetone phosphate + NADPH + H+ <=> sn-glycerol 1-phosphate + NADP+ [Methanocaldococcus jannaschii, Methanocaldococcus jannaschii DSM 2661]; dihydroxyacetone phosphate + NADPH + H+ -> sn-glycerol-1-phosphate + NADP+ [Methanocaldococcus jannaschii, Methanocaldococcus jannaschii DSM 2661]
Cofactors: NADH [Methanocaldococcus jannaschii]; NADPH [Methanocaldococcus jannaschii]
Metals and ions: Cd2+ (about 20% of the activity with Zn2+) [Methanocaldococcus jannaschii]; Co2+ (about 150% of the activity with Zn2+) [Methanocaldococcus jannaschii]; Fe2+ (dependent on) [Methanocaldococcus jannaschii]; Mg2+ (about 20% of the activity with Zn2+) [Methanocaldococcus jannaschii]; Mn2+ (about 20% of the activity with Zn2+) [Methanocaldococcus jannaschii]; Zn2+ (a single Zn2+ ion is bound in each glycerol-1-phosphate dehydrogenase molecule forming bonds to His226, His247, and Asp148) [Methanocaldococcus jannaschii]; Zn2+ (required for activity, 0.1 mM is the optimum concentration) [Methanocaldococcus jannaschii]
Activators (+): KCl (an optimum concentration of about 150 mM KCl produces a more than 400% increase in activity compared with an absence of KCl) [Methanocaldococcus jannaschii]; KCl (the optimum concentration of about 150 mM KCl produces more than 400% increase in activity) [Methanocaldococcus jannaschii]
KM: 0.0432 mM for NADPH (pH 7.0, 50°C) [Methanocaldococcus jannaschii]; 0.0432 mM for NADPH (at pH 7.8 and 65°C) [Methanocaldococcus jannaschii]; 0.141 mM for NADH (pH 7.0, 50°C) [Methanocaldococcus jannaschii]; 0.141 mM for NADH (at pH 7.8 and 65°C) [Methanocaldococcus jannaschii]; 1.11 mM for dihydroxyacetone phosphate (cosubstrate NADH, pH 7.0, 50°C) [Methanocaldococcus jannaschii]; 1.11 mM for dihydroxyacetone phosphate (with NADH as cosubstrate, at pH 7.8 and 65°C) [Methanocaldococcus jannaschii]; 2.05 mM for dihydroxyacetone phosphate (cosubstrate NADPH, pH 7.0, 50°C) [Methanocaldococcus jannaschii]; 2.05 mM for dihydroxyacetone phosphate (with NADPH as cosubstrate, at pH 7.8 and 65°C) [Methanocaldococcus jannaschii]
kcat: 1.44 s-1 for dihydroxyacetone phosphate (cosubstrate NADH, pH 7.0, 50°C) [Methanocaldococcus jannaschii]; 1.44 s-1 for dihydroxyacetone phosphate (with NADH as cosubstrate, at pH 7.8 and 65°C) [Methanocaldococcus jannaschii]; 2.78 s-1 for dihydroxyacetone phosphate (cosubstrate NADPH, pH 7.0, 50°C) [Methanocaldococcus jannaschii]; 2.78 s-1 for dihydroxyacetone phosphate (with NADPH as cosubstrate, at pH 7.8 and 65°C) [Methanocaldococcus jannaschii]; 3.23 s-1 for NADPH (pH 7.0, 50°C) [Methanocaldococcus jannaschii]; 3.23 s-1 for NADPH (at pH 7.8 and 65°C) [Methanocaldococcus jannaschii]; 3.33 s-1 for NADH (pH 7.0, 50°C) [Methanocaldococcus jannaschii]; 3.33 s-1 for NADH (at pH 7.8 and 65°C) [Methanocaldococcus jannaschii]
kcat/KM: 1.29 mM-1 s-1 for dihydroxyacetone phosphate (cosubstrate NADH, pH 7.0, 50°C) [Methanocaldococcus jannaschii]; 1.295 mM-1 s-1 for dihydroxyacetone phosphate (with NADH as cosubstrate, at pH 7.8 and 65°C) [Methanocaldococcus jannaschii]; 1.36 mM-1 s-1 for dihydroxyacetone phosphate (cosubstrate NADPH, pH 7.0, 50°C) [Methanocaldococcus jannaschii]; 1.36 mM-1 s-1 for dihydroxyacetone phosphate (with NADPH as cosubstrate, at pH 7.8 and 65°C) [Methanocaldococcus jannaschii]; 23.67 mM-1 s-1 for NADH (pH 7.0, 50°C) [Methanocaldococcus jannaschii]; 23.67 mM-1 s-1 for NADH (at pH 7.8 and 65°C) [Methanocaldococcus jannaschii]; 74.67 mM-1 s-1 for NADPH (pH 7.0, 50°C) [Methanocaldococcus jannaschii]; 74.67 mM-1 s-1 for NADPH (at pH 7.8 and 65°C) [Methanocaldococcus jannaschii]
Subunits: monomer (1 * 43000, SDS-PAGE) [Methanocaldococcus jannaschii]
Molecular weight: 43000 Da (1 * 43000, SDS-PAGE) [Methanocaldococcus jannaschii]; 44000 Da (gel filtration) [Methanocaldococcus jannaschii]
pH optimum: 6.5-7.5 [Methanocaldococcus jannaschii]; 6.5-7.5 (broad) [Methanocaldococcus jannaschii]
Crystal structure: sitting drop vapor diffusion method, using 30% (w/v) poly(ethylene glycol) methyl ether 550/polyethylene glycol 20000 and 0.1 M HEPES, pH 7.6 [Methanocaldococcus jannaschii]; structure with bound substrate dihydroxyacetone phosphate, product glycerol 1-phosphate, NADPH, and Zn2+ cofactor. The sole role of His226, His247, and Asp148 is to coordinate the active site Zn2+. A pro-R hydride transfer/relay system is in operation during catalysis, mediated by water and completed by the polarization of the carbonyl of dihydroxyacetone phosphate by Zn2+. Residue Asn104 may influence affinity for the coenzyme and the rate of reaction via its interaction with NADPH [Methanocaldococcus jannaschii]
Cloning: expressed in Escherichia coli Rosetta 2 (DE3) cells [Methanocaldococcus jannaschii]
Purification: nickel affinity column chromatography [Methanocaldococcus jannaschii]
Names used: EgsA [Methanocaldococcus jannaschii]; G1PDH [Methanocaldococcus jannaschii]; NAD(P)H-dependent G1P dehydrogenase [Methanocaldococcus jannaschii]; sn-glycerol-1-phosphate dehydrogenase [Methanocaldococcus jannaschii]

Hayashi, J.; Yamamoto, K.; Yoneda, K.; Ohshima, T.; Sakuraba, H. Unique coenzyme binding mode of hyperthermophilic archaeal sn-glycerol-1-phosphate dehydrogenase from Pyrobaculum calidifontis (2016), Proteins, 84, 1786-1796.
Organisms: Pyrobaculum calidifontis, Pyrobaculum calidifontis VA1
Protein: egsA (A3MTM6) [Pyrobaculum calidifontis, Pyrobaculum calidifontis VA1]
Substrates and products: dihydroxyacetone phosphate + NADH + H+ -> sn-glycerol-1-phosphate + NAD+ [Pyrobaculum calidifontis, Pyrobaculum calidifontis VA1]; dihydroxyacetone phosphate + NADPH + H+ -> sn-glycerol-1-phosphate + NADP+ [Pyrobaculum calidifontis, Pyrobaculum calidifontis VA1]
Cofactors: NADH (strong preference for NADH) [Pyrobaculum calidifontis]; NADPH (2.4% of the reaction rate with NADH) [Pyrobaculum calidifontis]
KM: 0.006 mM for NADPH (mutant S40A/T42A, pH 7.0, 50°C) [Pyrobaculum calidifontis]; 0.031 mM for NADPH (wild-type, pH 7.0, 50°C) [Pyrobaculum calidifontis]; 0.077 mM for NADH (wild-type, pH 7.0, 50°C) [Pyrobaculum calidifontis]; 0.1 mM for NADH (mutant S40A/T42A, pH 7.0, 50°C) [Pyrobaculum calidifontis]; 0.31 mM for dihydroxyacetone phosphate (wild-type, cosubstrate NADPH, pH 7.0, 50°C) [Pyrobaculum calidifontis]; 0.72 mM for dihydroxyacetone phosphate (mutant S40A/T42A, cosubstrate NADPH, pH 7.0, 50°C) [Pyrobaculum calidifontis]; 0.75 mM for dihydroxyacetone phosphate (mutant S40A/T42A, cosubstrate NADH, pH 7.0, 50°C) [Pyrobaculum calidifontis]; 1.1 mM for dihydroxyacetone phosphate (wild-type, cosubstrate NADH, pH 7.0, 50°C) [Pyrobaculum calidifontis]
kcat: 0.26 s-1 for NADPH (wild-type, pH 7.0, 50°C) [Pyrobaculum calidifontis]; 0.3 s-1 for dihydroxyacetone phosphate (wild-type, cosubstrate NADPH, pH 7.0, 50°C) [Pyrobaculum calidifontis]; 5.22 s-1 for dihydroxyacetone phosphate (mutant S40A/T42A, cosubstrate NADPH, pH 7.0, 50°C) [Pyrobaculum calidifontis]; 7 s-1 for NADPH (mutant S40A/T42A, pH 7.0, 50°C) [Pyrobaculum calidifontis]; 10.4 s-1 for dihydroxyacetone phosphate (mutant S40A/T42A, cosubstrate NADH, pH 7.0, 50°C) [Pyrobaculum calidifontis]; 10.4 s-1 for NADH (mutant S40A/T42A, pH 7.0, 50°C) [Pyrobaculum calidifontis]; 10.4 s-1 for dihydroxyacetone phosphate (wild-type, cosubstrate NADH, pH 7.0, 50°C) [Pyrobaculum calidifontis]; 11 s-1 for NADH (wild-type, pH 7.0, 50°C) [Pyrobaculum calidifontis]
kcat/KM: 0.96 mM-1 s-1 for dihydroxyacetone phosphate (wild-type, cosubstrate NADPH, pH 7.0, 50°C) [Pyrobaculum calidifontis]; 7.29 mM-1 s-1 for dihydroxyacetone phosphate (mutant S40A/T42A, cosubstrate NADPH, pH 7.0, 50°C) [Pyrobaculum calidifontis]; 8.71 mM-1 s-1 for NADPH (wild-type, pH 7.0, 50°C) [Pyrobaculum calidifontis]; 9.39 mM-1 s-1 for dihydroxyacetone phosphate (wild-type, cosubstrate NADH, pH 7.0, 50°C) [Pyrobaculum calidifontis]; 14 mM-1 s-1 for dihydroxyacetone phosphate (mutant S40A/T42A, cosubstrate NADH, pH 7.0, 50°C) [Pyrobaculum calidifontis]; 101 mM-1 s-1 for NADH (mutant S40A/T42A, pH 7.0, 50°C) [Pyrobaculum calidifontis]; 142 mM-1 s-1 for NADH (wild-type, pH 7.0, 50°C) [Pyrobaculum calidifontis]; 1155 mM-1 s-1 for NADPH (mutant S40A/T42A, pH 7.0, 50°C) [Pyrobaculum calidifontis]
Variants: S40A/T42A (increase in activity with NADPH) [Pyrobaculum calidifontis]
Crystal structure: to 2.45 A resolution, one homohexamer per asymmetric unit, with presence of the bound cofactor NADPH in subunits D, E, and F. The phosphate group at C2' of the adenine ribose of NADPH is tightly held through the five biased hydrogen bonds with Ser40 and Thr42. The NADPH molecule is pushed away from the normal coenzyme binding site [Pyrobaculum calidifontis]
Cloning: expression in Escherichia coli [Pyrobaculum calidifontis]
Names used: EgsA [Pyrobaculum calidifontis]